oleate biosynthesis II (animals)

Organism: Homo sapiens
Source: HumanCyc 17.1

Identifier: PWY-5996
Pathway class: Oleate Biosynthesis
Evidence: computational, experimental
References: PMID 4373719

Summary:
oleate (oleic acid) is a monounsaturated fatty acid that makes up 55-80% of olive oil (although the free acid may consist only 0.5-2.5%) and 15-20% of grape seed oil and sea buckthorn oil. Oleate synthesis occurs within membrane-bound systems. The enzymes that produce oleate have been isolated from mammalian liver and found to be specific for stearoyl-CoA. An NADH-dependent ENZRXN-15266 system has been isolated from rat liver microsomes [PMID 4373719]. The desaturase is a single polypeptide that contains one atom of non-heme iron, and utilizes molecular oxygen and electrons from a ferrocytochrome b5 to catalyze the insertion of a double bond into a spectrum of fatty acyl-CoA substrates in the range of 12-19 carbons, including palmitoyl-CoA and stearoyl-CoA [PMID 4373719].

Reactions in order:
1. 2 ferrocytochrome b5 + stearoyl-CoA + 2 H+ + oxygen => 2 H2O + 2 ferricytochrome b5 + oleoyl-CoA (EC 1.14.19.1; 1.14.19.1-RXN)
   enzyme: Fatty acid desaturase 6, encoded by FADS6
   enzyme: FATTY ACID DESATURASE 1, encoded by FADS1; located in membrane
   enzyme: fatty acid desaturase 2, encoded by FADS2; located in endoplasmic reticulum membrane. Note: The human Δ6 desaturase is encoded by the HS05918 gene, a member of the FADS family. The gene is clustered with two more desaturase genes within 92 kb of genomic DNA on chromosome 11 [PMID 10860662]. The enzyme forms a microsomal membrane-bound three-component enzyme complex that also includes cytochrome b5 and NADH-cytochrome b5 reductase 3 [PMID 9829122]. FADS family members are considered fusion products composed of an N-terminal cytochrome b5-like domain and a C-terminal multiple membrane-spanning desaturase portion, both of which are characterized by conserved histidine motifs [PMID 10860662]. The human gene has been cloned, characterized, and expressed in rat hepatocytes and Chinese hamster ovary cells, where it conferred on the cells the ability to convert 18:2(n-6) and 18:3(n-3) fatty acids to their respective products [PMID 9867867]. The enzyme is expressed in a wide array of tissues, highest expression is found in liver followed by brain, lung, heart, and retina [PMID 10860662, 12851727]. In both fungi and animals, fatty acid desaturation generally utilize CoA-linked substrates, unlike plant enzymes, which usually desaturate the fatty acids while esterified into lipids (see γ-linolenate biosynthesis I (plants)). The enzyme catalyzes the desaturation of α-linolenoyl-CoA to stearidonoyl-CoA, linoleoyl-CoA to γ-linolenoyl-CoA [PMID 9867867], and also the desaturation of palmitate to the mono-unsaturated fatty acid sapienate, the most abundant fatty acid in sebum [PMID 12713571].
   enzyme: Acyl-CoA desaturase, encoded by SCD; located in membrane
   enzyme: Stearoyl-CoA desaturase 5, encoded by SCD5; located in membrane
2. H2O + oleoyl-CoA => H+ + coenzyme A + oleate (EC 3.1.2.-; RXN-9666)
   enzyme: oleoyl-CoA hydrolase, encoded by ACOT1; located in cytosol; evidence: experimental, PMID 16940157. Note: Acyl-CoA thioesterases are a group of enzymes that catalyze the hydrolysis of acyl-CoAs to the free fatty acid and coenzyme A (CoASH), providing the potential to regulate intracellular levels of acyl-CoAs, free fatty acids and free CoA. There are several such enzymes in humans, with localizations in cytosol (G-10780), mitochondria (HS04318), and peroxisomes (HS16863) [PMID 16940157]. The G-10780 gene was cloned and expressed in E. coli, and the protein was purified [PMID 16940157]. Kinetic characterization of recombinant human ACOT1 and ACOT2 showed similar substrate specificities, with both enzymes being mainly active on long chain saturated acyl-CoAs of 12 to 20 carbon atoms and long chain unsaturated acyl-CoAs such as C16:1-CoA and C18:1-CoA [PMID 16940157]. The cytosolic enzyme displays high levels of activity on medium- and long chain acyl CoAs. Kinetic parameters (Km/Vmax) [PMID 16940157]: decanoyl-CoA (C10): 35.8 µM/224 nmol/min/mg lauroyl-CoA (C12): 3.6 µM/700 nmol/min/mg myristoyl-CoA (C14): 2.8 µM/912 nmol/min/mg palmitoyl-CoA (C16): 3.6 µM/691 nmol/min/mg stearoyl-CoA (C18): 2.4 µM/597 nmol/min/mg arachidoyl-CoA (C20): 2.0 µM/520 nmol/min/mg palmitoleoyl-CoA (C16:1): 2.4 µM/577 nmol/min/mg oleoyl-CoA (C18:1-cis): 4.1 µM/258 nmol/min/mg oleoyl-CoA (trans) (C18:1-trans): 2.1 µM/309 nmol/min/mg
   enzyme: oleoyl-CoA hydrolase, encoded by ACOT2; located in mitochondrial matrix; evidence: experimental, PMID 16940157. Note: Acyl-CoA thioesterases are a group of enzymes that catalyze the hydrolysis of acyl-CoAs to the free fatty acid and coenzyme A (CoASH), providing the potential to regulate intracellular levels of acyl-CoAs, free fatty acids and free CoA. There are several such enzymes in humans, with localizations in cytosol (G-10780), mitochondria (HS04318), and peroxisomes (HS16863) [PMID 16940157]. The mitochondrial enzyme displays high levels of activity on medium- and long chain acyl CoAs. The HS04318 gene was cloned and expressed in E. coli, and the protein was purified [PMID 16940157]. Kinetic parameters (Km/Vmax) [PMID 16940157]: decanoyl-CoA (C10): 40.3 µM/212 nmol/min/mg lauroyl-CoA (C12): 8.9 µM/681 nmol/min/mg myristoyl-CoA (C14): 1.6 µM/766 nmol/min/mg palmitoyl-CoA (C16): 2.0 µM/656 nmol/min/mg stearoyl-CoA (C18): 2.8 µM/488 nmol/min/mg arachidoyl-CoA (C20): 4.8 µM/408 nmol/min/mg palmitoleoyl-CoA (C16:1): 4.5 µM/661 nmol/min/mg oleoyl-CoA (C18:1-cis): 6.1 µM/304 nmol/min/mg oleoyl-CoA (trans) (C18:1-trans): 4.3 µM/418 nmol/min/mg
   enzyme: oleoyl-CoA hydrolase, encoded by ACOT4; located in peroxisome; evidence: experimental, PMID 16940157. Note: Acyl-CoA thioesterases are a group of enzymes that catalyze the hydrolysis of acyl-CoAs to the free fatty acid and coenzyme A (CoASH), providing the potential to regulate intracellular levels of acyl-CoAs, free fatty acids and free CoA. There are several such enzymes in humans, with localizations in cytosol (G-10780), mitochondria (HS04318), and peroxisomes (HS16863) [PMID 16940157]. The HS16863 gene was cloned and expressed in E. coli, and the protein was purified [PMID 16940157]. The recombinant human ACOT4 showed the highest activity with succinyl-CoA (similar to the mouse ACOT4), but was also active on long chain saturated acyl-CoAs 8 carbon atoms or longer, as well as on unsaturated acyl-CoAs, including C18:1, C18:2, and C20:4 [PMID 16940157].

Genes (12): FADS6, FADS1, FADS2, SCD, SCD5, ACOT1, ACOT2, ACOT4, ACOT13, ACOT7, ACOT8, ACOT9
